Caption: Scheme of the phenylpropanoid pathway. Direct interactions between particular biosynthetic enzymes, demonstrated by means of co-immunoprecipitation, BiFC or FRET, are illustrated by red arrows. Discontinuous lines indicate that certain steps along the pathway are not included in the figure. The enzymes are: PAL, phenylalanine ammonia-lyase; C4H, cinnamic acid 4-hydroxylase; 4CL, 4-coumarate:CoA ligase; CCR, cinnamoyl CoA reductase; CAD, cinnamoyl alcohol dehydrogenase; PER/LAC, peroxidase/laccase; HCT, shikimate hydroxycinnamoyl transferase; C3H/C4H, 4-coumarylshikimate 3-hydroxylase/cinnamate 4-hydroxylase; CHS, chalcone synthase; CHR, chalcone reductase; CHI, chalcone isomerase; IFS, isoflavone synthase; IOMT, isoflavone O-methyltransferase; HID, hydroxyisoflavanone dehydratase; F3H, flavanone 3 hydroxylase; DFR, dihydroflavonol 4-reductase; FNSII, flavanone synthase II; FLS, flavonol synthase.
Paper: The Phenylpropanoid Case – It Is Transport That Matters. Wanda Biała, et al. Front Plant Sci. 2018;9:1610. PMC6221964, F1
Pathway figure: Scheme of the phenylpropanoid pathway
